RPL8 (ribosomal protein L8)
Signalling relations curated in SPIKE. Organism: Homo sapiens.

- Member of: Ribosomal proteins (family); 60S ribosomal complex (complex)
- Upstream: E2F1 activates (+) RPL8 by transcription regulation. Generated from Curie catalysis cre984 and reaction () [Calzone 2008, PMID 18319725]
- Interacts with: NUDT3 (IP) [PMID 16169070]; MINDY3 (IP) [PMID 16169070]; SUPT5H (Y2H) [PMID 17145710]; ARIH2 (IP) [PMID 16169070]; ST3GAL3 (IP) [PMID 16169070]; MAP3K14 [PMID 14743216]; FGFR3 (IP) [PMID 16169070]; PA2G4 (Y2H) [PMID 17145710]; ARL15 (IP) [PMID 16169070]; DUSP23 (IP) [PMID 16169070]